Relations of Homo sapiens DEF8 in Comparative Toxicogenomics Database, through Pathway Commons
Pathway Commons computed the links between genes from records about chemicals. Many just mean that two genes share a chemical or a treatment in the cited papers.

DEF8 has its expression controlled by INS [PMID 28628672].
DEF8 is affected by 3-isobutyl-1-methyl-7H-xanthine [PMID 28628672]; 5-aza-2'-deoxycytidine [PMID 23300844]; Aflatoxin B2 alpha [PMID 30157460]; Lactic Acid [PMID 30851411]; all-trans-retinoic acid [PMID 23724009, 33167477]; aristolochic acid A [PMID 33212167]; atrazine [PMID 22378314, 25929836]; benzo[a]pyrene [PMID 27901495, 30157460]; benzo[e]pyrene [PMID 30157460]; bis(2-ethylhexyl) phthalate [PMID 31163220]; bisphenol A [PMID 25047013, 26063408, 28628672, 30816183, 31601247, 34947998]; butanal [PMID 26079696]; calcitriol [PMID 16002434]; cisplatin [PMID 23300844]; cyclosporin A [PMID 22147139]; dexamethasone [PMID 28628672]; fulvestrant [PMID 31601247]; hydrogen peroxide [PMID 20044591]; indometacin [PMID 28628672]; ivermectin [PMID 32959892]; methapyrilene [PMID 30157460]; nickel sulfate [PMID 22714537]; ozone [PMID 35430440]; quercetin [PMID 21632981]; valproic acid [PMID 29154799].